Automatic matches of the figure's words to Homo sapiens gene names (unchecked): BRAF, PTEN, TERT, TP53, PAX8, PPARG, CTNNB1

Caption: The molecular pathogenesis of thyroid cancer involves dysregulation of the mitogen-activated protein kinase (MAPK) and phosphatidylinositol-3 kinase (PI3K)/AKT pathways. Common activating mutations in the MAPK pathway include RET-PTC and NTRK rearrangements, and RAS and BRAF mutations. Common genetic alterations in the PI3K pathway include RAS mutations, PTEN mutations or deletions, PIK3K mutations or amplifications, and AKT1 mutations. PAX8-PPARG fusions are common in FTC. Activation of Wnt/b-catenin pathway, inactivating mutations in TP53, and activating mutations in TERT promoter are frequent in undifferentiated thyroid cancer.
Paper: Update on Fundamental Mechanisms of Thyroid Cancer. Alessandro Prete, et al. Front Endocrinol (Lausanne). 2020;11:102. PMC7082927, Figure 1
Pathway figure: Molecular pathogenesis of thyroid cancer involves dysregulation of the mitogen-activated protein kinase (MAPK) and phosphatidylinositol-3 kinase (PI3K)/AKT pathways
